DRD1 (Homo sapiens): relations recorded in Comparative Toxicogenomics Database
Gene-to-gene relations here were derived automatically, often by joining two papers through a shared chemical. They need not mean that one gene acts on the other.

DRD1 catalyses a step that precedes the step catalysed by CGA [PMID 23071612]; CGB3 [PMID 19541795]; CGB5 [PMID 19541795]; CGB8 [PMID 19541795]; LHB [PMID 23071612].
DRD1 changes the state of ARRB2 [PMID 25191754]; CARM1 [PMID 20360387]; DISC1 [PMID 16293762]; ESR1 [PMID 20360387]; GLP1R [PMID 25191754]; GRK2 [PMID 25191754]; HRH2; INHBA [PMID 20074812]; MAPK1; MAPK3; PDE4B [PMID 16293762]; PRL [PMID 20074812]; PTK2 [PMID 12826277]; RAP1B [PMID 21693435]; TFF1 [PMID 20360387].
DRD1 controls production of 3',5'-cyclic AMP.
DRD1 has its state changed by CALY [PMID 12887611, 15985612, 30753204]; CAT [PMID 11435997, 12887611, 15985612]; CYP2D6 [PMID 12887611, 15985612, 26763401]; DISC1 [PMID 12887611, 15985612, 26754951]; GDNF [PMID 12213621, 12887611, 15985612]; HMOX1 [PMID 12887611, 15985612, 18799798]; SLC18A2 [PMID 12887611, 15985612, 18533268, 29908239]; SLC22A3 [PMID 9830022, 12887611, 15985612, 20858707]; SLC29A4 [PMID 12887611, 15985612, 20858707]; SLC6A3 [PMID 11719704, 12887611, 15985612, 16005927, 17250655, 18614672 and 7 more]; SNCA [PMID 12887611, 15985612, 17131421, 19032594, 22319455, 27026137]; TH [PMID 10661506, 12887611, 15985612, 19815691, 21310168]; TNF [PMID 12887611, 14999072, 15985612]; TRAP1 [PMID 12887611, 15985612, 22319455]; VDR [PMID 12887611, 15985612, 27450565].
DRD1 is affected by (1R,3S)-3-(adamantan-1-yl)-1-(aminomethyl)-3,4-dihydroisochromene-5,6-diol hydrochloride [PMID 15985612]; 2,3,7,8-tetrachlorodibenzodioxine [PMID 19901195]; Bardoxolone methyl [PMID 28790194]; Flupenthixol; N-allyl-1-phenyl-2,3,4,5-tetrahydro-3-benzazepine-7,8-diol; N-methyl-6-chloro-1-(3-methylphenyl)-2,3,4,5-tetrahydro-3-benzazepine-7,8-diol; Resveratrol [PMID 23557933]; SCH 23390 [PMID 15985612, 20956312, 22292096, 31323226]; SKF 38393; afimoxifene [PMID 19901195]; apomorphine; benzo[a]pyrene [PMID 27901495]; butanal [PMID 26079696]; chlorpromazine [PMID 23611293]; clozapine; cocaine [PMID 20956312]; dopamine [PMID 15985612, 31323226]; fonofos [PMID 22847954]; haloperidol [PMID 23611293]; isoquinolines [PMID 15985612]; methamphetamine [PMID 11126397]; ouabain [PMID 20132239]; parathion [PMID 22847954]; pergolide [PMID 16129789]; sunitinib [PMID 31533062].
DRD1 is affected by terbufos [PMID 22847954]; tetrahydropalmatine; valproic acid [PMID 29154799].
DRD1 is in a complex with SIGMAR1.